9,10-Dimethyl-1,2-benzanthracene
Chrysemys picta, Comparative Toxicogenomics Database, MeSH D015127

Interactions in context:
- 9,10-Dimethyl-1,2-benzanthracene binds to and results in increased activity of ESR1 protein (PMID 33049310)
- 9,10-Dimethyl-1,2-benzanthracene binds to and results in increased activity of THRA protein (PMID 33049310)
